Network: Mutation-activated KRAS/NRAS to PI3K signaling pathway
KEGG network element N00032, Homo sapiens
Type: Variant

Definition:
(KRAS*,NRAS*) -> PI3K -> PIP3 -> AKT -| BAD

Steps:
1) (KRAS*,NRAS*) activates PI3K (PIK3CA, PIK3CB, PIK3CD).
2) PI3K leads to PIP3 (Phosphatidylinositol-3, 4, 5-trisphosphate).
3) PIP3 activates AKT (AKT1, AKT2, AKT3).
4) AKT inhibits BAD.

Variants:
  3845v1 (KRAS*)  KRAS mutation
  4893v1 (NRAS*)  NRAS mutation

Metabolites:
  Phosphatidylinositol-3,4,5-trisphosphate (C05981)

Genes:
  KRAS; KRAS proto-oncogene, GTPase (GeneID 3845)
  NRAS; NRAS proto-oncogene, GTPase (GeneID 4893)
  PIK3CA; phosphatidylinositol-4,5-bisphosphate 3-kinase catalytic subunit alpha (GeneID 5290)
  PIK3CB; phosphatidylinositol-4,5-bisphosphate 3-kinase catalytic subunit beta (GeneID 5291)
  PIK3CD; phosphatidylinositol-4,5-bisphosphate 3-kinase catalytic subunit delta (GeneID 5293)
  AKT1; AKT serine/threonine kinase 1 (GeneID 207)
  AKT2; AKT serine/threonine kinase 2 (GeneID 208)
  AKT3; AKT serine/threonine kinase 3 (GeneID 10000)
  BAD; BCL2 associated agonist of cell death (GeneID 572)

Network maps:
  Colorectal cancer (nt06260)
  Pancreatic cancer (nt06262)
  Non-small cell lung cancer (nt06266)
  Melanoma (nt06268)
  Acute myeloid leukemia (nt06275)
  PI3K signaling (cancer) (nt06214)

Pathways:
  Colorectal cancer (hsa05210)
  Pancreatic cancer (hsa05212)
  Acute myeloid leukemia (hsa05221)
  Non-small cell lung cancer (hsa05223)
  Melanoma (hsa05218)

Diseases:
  Colorectal cancer (H00020)
  Pancreatic cancer (H00019)
  Acute myeloid leukemia (H00003)
  Non-small cell lung cancer (H00014)
  Melanoma (H00038)

References:
  Schubbert S et al. Hyperactive Ras in developmental disorders and cancer. Nat Rev Cancer 7:295-308 (2007) doi:10.1038/nrc2109
  Adjei AA. Blocking oncogenic Ras signaling for cancer therapy. J Natl Cancer Inst 93:1062-74 (2001) doi:10.1093/jnci/93.14.1062
  Janssen KP. Murine models of colorectal cancer: studying the role of oncogenic K-ras. Cell Mol Life Sci 60:495-506 (2003) doi:10.1007/s000180300041
  Martelli AM et al. Phosphoinositide 3-kinase/Akt signaling pathway and its therapeutical implications for human acute myeloid leukemia. Leukemia 20:911-28 (2006) doi:10.1038/sj.leu.2404245
  Miller AJ and Mihm MC Jr. Melanoma. N Engl J Med 355:51-65 (2006) doi:10.1056/NEJMra052166
